MNXR204708: reaction in the MetaNetX namespace

Reaction: GDP (MNXM1103285) + N(4)-{N-acetyl-beta-D-glucosaminyl-(1->2)-alpha-D-mannosyl-(1->3)-[N-acetyl-beta-D-glucosaminyl-(1->2)-alpha-D-mannosyl-(1->6)]-beta-D-mannosyl-(1->4)-N-acetyl-beta-D-glucosaminyl-(1->4)-[alpha-L-fucosyl-(1->6)]-N-acetyl-beta-D-glucosaminyl}-L-asparagine (MNXM1103564) = GDP-L-fucose (MNXM1364175) + N-acetyl-D-glucosaminyldiphosphodolichol (MNXM727420)
Not balanced or not checked.
Compounds:
- GDP (MNXM1103285; chebi:58189), C10H12N5O11P2, charge -3, SMILES NC1=NC2=C(N=CN2[C@@H]2O[C@H](COP(=O)([O-])OP(=O)([O-])[O-])[C@@H](O)[C@H]2O)C(=O)N1
- N(4)-{N-acetyl-beta-D-glucosaminyl-(1->2)-alpha-D-mannosyl-(1->3)-[N-acetyl-beta-D-glucosaminyl-(1->2)-alpha-D-mannosyl-(1->6)]-beta-D-mannosyl-(1->4)-N-acetyl-beta-D-glucosaminyl-(1->4)-[alpha-L-fucosyl-(1->6)]-N-acetyl-beta-D-glucosaminyl}-L-asparagine (MNXM1103564; chebi:32984), C60H100N6O42, charge 0, SMILES CC(=O)N[C@@H]1[C@@H](O)[C@H](O[C@@H]2O[C@H](CO)[C@@H](O[C@@H]3O[C@H](CO[C@H]4O[C@H](CO)[C@@H](O)[C@H](O)[C@@H]4O[C@@H]4O[C@H](CO)[C@@H](O)[C@H](O)[C@H]4NC(C)=O)[C@@H](O)[C@H](O[C@H]4O[C@H](CO)[C@@H](O)[C@H](O)[C@@H]4O[C@@H]4O[C@H](CO)[C@@H](O)[C@H](O)[C@H]4NC(C)=O)[C@@H]3O)[C@H](O)[C@H]2NC(C)=O)[C@@H](CO[C@@H]2O[C@@H](C)[C@@H](O)[C@@H](O)[C@@H]2O)O[C@H]1NC(=O)C[C@H](N)C(=O)O
- GDP-L-fucose (MNXM1364175; chebi:17009), C16H25N5O15P2, charge 0, SMILES C[C@@H]1OC(OP(=O)(O)OP(=O)(O)OC[C@H]2O[C@@H](N3C=NC4=C3N=C(N)NC4=O)[C@H](O)[C@@H]2O)[C@@H](O)[C@H](O)[C@@H]1O
- N-acetyl-D-glucosaminyldiphosphodolichol (MNXM727420; chebi:18278), C33H59NO12P2, charge 0, SMILES CC(=O)N[C@H]1[C@@H](OP(=O)(O)OP(=O)(O)OCCC(C)CC/C=C(/C)CC/C=C(\C)CC/C=C(\C)CCC=C(C)C)O[C@H](CO)[C@@H](O)[C@@H]1O

The same reaction in each source database:
- VMH F6Tg: GDP-L-fucose(2-) + ((N-acetyl-D-glucosaminyl)2-(alpha-D-mannosyl)2-beta-D-mannosyl-diacetylchitobiosyl)-L-asparagine (protein) => h + GDP + N4-{N-Acetyl-beta-D-glucosaminyl-(1,2)-alpha-D-mannosyl-(1,3)-[N-acetyl-beta-D-glucosaminyl-(1,2)-alpha-D-mannosyl-(1,6)]-beta-D...
